MNXR132878: reaction in the MetaNetX namespace

Reaction: 2 L-glutamine + 2 ADP + cob(III)yrinic acid + 2 H2O = 2 AMP + 2 glutamate + Cob(II)yrinate diamide + 2 phosphate
Not balanced or not checked.
Compounds:
- L-glutamine (MNXM37; chebi:58359), C5H10N2O3, charge 0, SMILES NC(=O)CC[C@H]([NH3+])C(=O)[O-]
- ADP (MNXM40333; chebi:456216), C10H12N5O10P2, charge -3, SMILES NC1=NC=NC2=C1N=CN2[C@@H]1O[C@H](COP(=O)([O-])OP(=O)([O-])[O-])[C@@H](O)[C@H]1O
- cob(III)yrinic acid (MNXM736795; chebi:33907), C45H59CoN4O14, charge 2, SMILES C/C1=C2/N([Co+2])[C@H]([C@H](CC(=O)O)[C@@]2(C)CCC(=O)O)[C@]2(C)N=C(/C(C)=C3\N=C(/C=C4\N=C1[C@@H](CCC(=O)O)C4(C)C)[C@@H](CCC(=O)O)[C@]3(C)CC(=O)O)[C@@H](CCC(=O)O)[C@]2(C)CC(=O)O
- H2O (WATER; mnx:WATER), H2O, charge 0, SMILES [H]O[H]
- AMP (MNXM728294; chebi:456215), C10H12N5O7P, charge -2, SMILES NC1=NC=NC2=C1N=CN2[C@@H]1O[C@H](COP(=O)([O-])[O-])[C@@H](O)[C@H]1O
- glutamate (MNXM741172; chebi:14321), C5H8NO4, charge -1, SMILES [NH3+]C(CCC(=O)[O-])C(=O)[O-]
- Cob(II)yrinate diamide (MNXM741311; seedM:cpd03914), C45H55CoN6O12, charge -5, SMILES CC1=C2N3C(=C(CCC(=O)[O-])[C@]2(C)CC(N)=O)C=C2[N+]4=C(C(C)=C5N6[C@H]([C@H](CC(=O)[O-])[C@@]5(C)CCC(=O)[O-])[C@]5(C)[N+](=C1[C@@H](CCC(=O)[O-])[C@]5(C)CC(N)=O)[Co-2]364)[C@@H](CCC(=O)[O-])C2(C)C
- phosphate (MNXM9; chebi:43474), HO4P, charge -2, SMILES [H]OP(=O)([O-])[O-]
EC numbers: 6.3.1

The same reaction in each source database:
- SABIO-RK 6682: 2 ADP + 2 H2O + 2 Glutamine + Cobyrinate = 2 Phosphate + 2 AMP + 2 Glutamate + Cobyrinate a,c-diamide
